Pathway: D-alanine degradation
Organism: Azorhizobium caulinodans (strain ATCC 43989 / DSM 5975 / JCM 20966 / LMG 6465 / NBRC 14845 / NCIMB 13405 / ORS 571)

Class: Amino-acid degradation

Sub-pathway: NH(3) and pyruvate from D-alanine
Step 1 of 1: D-amino acid dehydrogenase, gene dadA (AZC_2066), UniProt A8I711, EC 1.4.99.-
  a D-alpha-amino acid + A + H2O = a 2-oxocarboxylate + AH2 + NH4(+) [RHEA:18125]
  Cofactors: FAD
